Caption: Alteration of L-threonine biosynthesis in the pathways of glycine, serine, and threonine metabolism in DY80 with V.S. without heat stress. The positive values in the rectangles represent the significantly upregulated metabolites and genes identified by metabolome and transcriptome analyses, respectively, while the negative values represent the significantly downregulated ones
Paper: Combined Analysis of Transcriptome and Metabolome Reveals the Heat Stress Resistance of Dongxiang Wild Rice at Seedling Stage. Peng Zhang, et al. Plants (Basel). 2025 Apr;14(8). PMC12030080, F7
Pathway figure: Alteration of L-threonine biosynthesis in the pathways of glycine, serine, and threonine metabolism in DY80 with V
